Curated chemical-gene interactions, Comparative Toxicogenomics Database
Organism: Danio rerio

Effects on cell and tissue processes:
- the compound affects embryonic organ development, in Embryo, Nonmammalian, Spine (PMID 25663337)
- the compound affects embryonic organ development, in Embryo, Nonmammalian, Gallbladder (PMID 25663337)

Compound: Tacrine (MeSH D013619)
